# LHX3
Type: protein
Organism: Homo sapiens
Identifier: Q9UBR4
Protein name: LIM/homeobox protein Lhx3

Targets:
LHX3 up-regulates the activity of ISL1 by binding. PMID 9452425
LHX3 up-regulates the activity of ISL2 by binding. PMID 9452425
LHX3 increases the expression of CGA by transcriptional regulation. PMID 10931853
LHX3 increases the expression of FSHB by transcriptional regulation (indirect). PMID 23766128